Organism: Pseudomonas aeruginosa PAO1
Location: Cytoplasmic

Protein: HsiB3 conserved hypothetical protein (hsiB3, PA2365)